Skeletal_muscle_differentiation
Type: phenotype
Organism: Homo sapiens
Identifier: SIGNOR-PH1

Curated causal relations that act on it:
1. 3,3',5'-triiodothyronine (small molecule) up-regulates Skeletal_muscle_differentiation (phenotype) (indirect).
  Evidence (PMID 24692351; Homo sapiens): Skeletal muscle has been recognized as a key TH target for contractile function, regeneration, and transport as well as for metabolism and glucose disposal (237, 238). TH stimulation favors transition to fast-twitch fibers and transition to a faster myosin heavy chain (MHC) form.
2. Cell_cycle_exit (phenotype) up-regulates Skeletal_muscle_differentiation (phenotype) (indirect).
  Evidence (PMID 9388774; Mus musculus): Myogenic precursor cells withdraw irreversibly from the cell cycle as they differentiate into mature myotubes. Cell cycle exit occurs early during the differentiation program and is required for normal expression of the contractile phenotype.
3. FLT3 (Receptor-type tyrosine-protein kinase FLT3) up-regulates Skeletal_muscle_differentiation (phenotype) (indirect).
  Evidence (PMID 23704355; Homo sapiens, myoblast, myofibroblast, muscle, skeletal muscle): Here we report the identification of flt3l (fms-like tyrokine kinase 3 ligand) signaling as a novel regulator of skeletal myogenesis
4. IGFBP5 (Insulin-like growth factor-binding protein 5) up-regulates the activity of Skeletal_muscle_differentiation (phenotype) (indirect).
  Evidence (PMID 18762576; Mus musculus, C2C12 cell): These findings suggest that IGFBP-5 promotes muscle cell differentiation by binding to and switching on the IGF-II auto-regulation loop.
5. L-thyroxine (small molecule) up-regulates Skeletal_muscle_differentiation (phenotype) (indirect).
  Evidence (PMID 24692351; Homo sapiens): Skeletal muscle has been recognized as a key TH target for contractile function, regeneration, and transport as well as for metabolism and glucose disposal (237, 238). TH stimulation favors transition to fast-twitch fibers and transition to a faster myosin heavy chain (MHC) form.
6. MAGED1 (Melanoma-associated antigen D1) up-regulates Skeletal_muscle_differentiation (phenotype) (indirect).
  Evidence (PMID 20646279; Homo sapiens, myoblast, muscle): These data demonstrate for the first time that maged1 is an important factor required for proper skeletal myoblast differentiation and muscle healing.
7. MEF2C (Myocyte-specific enhancer factor 2C) up-regulates Skeletal_muscle_differentiation (phenotype) (indirect).
  Evidence (PMID 10082551; Homo sapiens, muscle, skeletal muscle): During embryogenesis, the MEF2 genes are expressed throughout developing skeletal and cardiac muscle lineages, as well as in the nervous system (19, 42, 65, 68).MEF2C is the first member of the family to be expressed in developing muscle cell lineages, with transcripts appearing in precardiac cells by about embryonic day 7.75 and in skeletal muscle precursor cells within the myotome of the developing somites by embryonic day 8.5. Soon thereafter, the other MEF2 genes are expressed in overlapping patterns (19). After birth, the expression of MEF2A, -B, and -Dbecomes ubiquitous, whereas the expression of MEF2C becomes restricted to skeletal muscle, brain, and spleen
8. MYF5 (Myogenic factor 5) up-regulates Skeletal_muscle_differentiation (phenotype) (indirect).
  Evidence (PMID 8288123; Homo sapiens): The myogenic regulators myod, myogenin, myf5, and mrf4 share -80% amino acid identity within a basic helix-loop--helix (bhlh) motif that mediates dimerization and dna binding. / myogenic bhlh proteins form heterodimers with ubiquitous bhlh proteins, known as e proteins, and activate the transcription of muscle-specific genes by binding to the e-box consensus sequence (canntg) in muscle gene promoters and enhancers.
9. MYF6 (Myogenic factor 6) up-regulates Skeletal_muscle_differentiation (phenotype) (indirect).
  Evidence (PMID 8288123; Homo sapiens): The myogenic regulators myod, myogenin, myf5, and mrf4 share -80% amino acid identity within a basic helix-loop--helix (bhlh) motif that mediates dimerization and dna binding. / myogenic bhlh proteins form heterodimers with ubiquitous bhlh proteins, known as e proteins, and activate the transcription of muscle-specific genes by binding to the e-box consensus sequence (canntg) in muscle gene promoters and enhancers.
10. MYF6 (Myogenic factor 6) up-regulates the activity of Skeletal_muscle_differentiation (phenotype) (indirect).
  Evidence (PMID 7532173; skeletal muscle): Finally, MRF4 may be responsible for the final myogenic events of the fully differentiated myofiber
11. MYOD1 (Myoblast determination protein 1) up-regulates Skeletal_muscle_differentiation (phenotype) (indirect).
  Evidence (PMID 8288123; Homo sapiens): The myogenic regulators myod, myogenin, myf5, and mrf4 share -80% amino acid identity within a basic helix-loop-helix (bHLH) motif that mediates dimerization and dna binding. [...] myogenic bHLH proteins form heterodimers with ubiquitous bHLH proteins, known as e proteins, and activate the transcription of muscle-specific genes by binding to the e-box consensus sequence (canntg) in muscle gene promoters and enhancers.
12. MYOG (Myogenin) up-regulates Skeletal_muscle_differentiation (phenotype) (indirect).
  Evidence (PMID 28163303; Homo sapiens, skeletal muscle): During early stages of myogenesis, CIITA binds directly to myogenin (MYOG) and inactivates it, preventing MYOG-mediated induction of myogenic genes that are required for muscle differentiation and function
  Evidence (PMID 8288123; Homo sapiens, muscle): The myogenic regulators myod, myogenin, myf5, and mrf4 share -80% amino acid identity within a basic helix-loop--helix (bhlh) motif that mediates dimerization and dna binding. / myogenic bhlh proteins form heterodimers with ubiquitous bhlh proteins, known as e proteins, and activate the transcription of muscle-specific genes by binding to the e-box consensus sequence (canntg) in muscle gene promoters and enancers.
13. MYOG (Myogenin) up-regulates the activity of Skeletal_muscle_differentiation (phenotype) (indirect).
  Evidence (PMID 7532173; skeletal muscle): These results suggest that at least initially, the muscle-forming regions contained cells with myogenic potential, and that this potential is lost in the myogenin mutants as development proceeds.
14. TAF3/TRF3 (complex: TAF3, TBPL2) up-regulates Skeletal_muscle_differentiation (phenotype) (indirect).
  Evidence (PMID 17704303; Mus musculus, C2C12 cell): Here we report that differentiation of myoblast to myotubes involves the disruption of the canonical holo-TFIID and replacement by a novel TRF3/TAF3 (TBP-related factor 3/TATA-binding protein-associated factor 3) complex.
15. TDGF1 (Protein Cripto) up-regulates Skeletal_muscle_differentiation (phenotype) (indirect).
  Evidence (PMID 23129614; Homo sapiens, satellite cell, muscle, skeletal muscle): Cripto, a regulator of early embryogenesis, is a novel regulator of muscle regeneration and satellite cell progression toward the myogenic lineage.
16. mTORC1 (complex: MTOR, RPTOR, DEPTOR, AKT1S1, MLST8) up-regulates the activity of Skeletal_muscle_differentiation (phenotype) (indirect).
  Evidence (PMID 25047835; Mus musculus, satellite cell): Knockdown (KD) of either mTORC or its subunit Raptor delayed SC activation without influencing the differentiation program.
17. CCND1 (G1/S-specific cyclin-D1) down-regulates Skeletal_muscle_differentiation (phenotype) (indirect).
  Evidence (PMID 20219869; Homo sapiens, skeletal muscle): Importantly, NF-kB can promote the expression and stability of cyclin D1 in muscle (4, 35, 39, 132), leading to increased cell proliferation and inhibition of differentiation.
18. COX5B (Cytochrome c oxidase subunit 5B, mitochondrial) down-regulates Skeletal_muscle_differentiation (phenotype) (indirect).
  Evidence (PMID 18701479; Mus musculus, C2C12 cell): Together, these data suggest that R-cadherin expression inhibits myogenesis and induces myoblast transformation through Rac1 activation. Therefore, the properties of R-cadherin make it an attractive target for therapeutic intervention in RMS.
19. EID3 (EP300-interacting inhibitor of differentiation 3) down-regulates Skeletal_muscle_differentiation (phenotype) (indirect).
  Evidence (PMID 23720823; Mus musculus): Here we show that, when over-expressed, FRG1 binds and interferes with the activity of the histone methyltransferase Suv4-20h1 both in mammals and Drosophila. Accordingly, FRG1 over-expression or Suv4-20h1 knockdown inhibits myogenesis. The novel inhibitor of differentiation Eid3 is an FRG1/Suv4-20h1 target involved in the myogenic defects caused by FRG1 over-expression. Eid3 is down-regulated upon muscle differentiation and behaves as a myogenic inhibitor gene.
20. EZH2 (Histone-lysine N-methyltransferase EZH2) down-regulates the activity of Skeletal_muscle_differentiation (phenotype) (indirect).
  Evidence (PMID 15520282; Mus musculus): We report that Ezh2 expression was developmentally regulated in the myotome compartment of mouse somites and that its down-regulation coincided with activation of muscle gene expression and differentiation of satellite-cell-derived myoblasts
21. PAX7 (Paired box protein Pax-7) down-regulates Skeletal_muscle_differentiation (phenotype) (indirect).
  Evidence (PMID 22493066; Homo sapiens, skeletal muscle, satellite cell): Constitutive Notch Activation Upregulates Pax7 and Promotes the Self-Renewal of Skeletal Muscle Satellite Cells
22. PRDM16 (Histone-lysine N-methyltransferase PRDM16) down-regulates Skeletal_muscle_differentiation (phenotype) (indirect).
  Evidence (PMID 18719582; Homo sapiens, myoblast, muscle, skeletal muscle): Loss of prdm16 from brown fat precursors causes a loss of brown fat characteristics and promotes muscle differentiation. Conversely, ectopic expression of prdm16 in myoblasts induces their differentiation into brown fat cells.
23. SMAD3/SMAD4 (complex: SMAD3, SMAD4) down-regulates Skeletal_muscle_differentiation (phenotype) (indirect).
  Evidence (PMID 12244043; Homo sapiens): Taken together, these results suggest that myostatin inhibits MyoD activity and expression via Smad 3 resulting in the failure of the myoblasts to differentiate into myotubes
24. TBX2 (T-box transcription factor TBX2) down-regulates Skeletal_muscle_differentiation (phenotype) (indirect).
  Evidence (PMID 24470334; Homo sapiens): TBX2 blocks myogenesis and promotes proliferation in rhabdomyosarcoma cells